Pathway: methylglyoxal degradation
Organism: Parasynechococcus marenigrum (strain WH8102)

Class: Secondary metabolite metabolism

Sub-pathway: (R)-lactate from methylglyoxal
Step 2 of 2: Hydroxyacylglutathione hydrolase, gene gloB (SYNW1543), UniProt Q7U5Z8, EC 3.1.2.6
  an S-(2-hydroxyacyl)glutathione + H2O = a 2-hydroxy carboxylate + glutathione + H(+) [RHEA:21864]
  Cofactors: Zn(2+)
  Evidence for the pathway: by sequence model
